SynGO synapse annotation of Mmp9
Organism: Rattus norvegicus
Type: Gene Ontology causal activity model
Rationale: Proteolytic activty of MMP9 can increase the mobility of NMDA receptors in synapses, as detected by tracking of QD-labelled anti-NMDAR antibody. Application of inactive recombinant MMP9 (E402A) does not enhance mobility (Fig. 1D,E). Effect is mediated through integrin beta-1 signaling.. Experimental description: "Cell culture and synaptic live staining. Cultures of hippocampal neurons were prepared from embryonic day 18 Sprague Dawley rats following a method previously described..." (p. 6007) "Recombinant autoactivating MMP-9 and inactive MMP-9 (E402A). Expression of autoactivating mutant of MMP-9 was performed as described previously (Michaluk et al., 2007). Inactive mutant of MMP-9 -E402A was generated according to the QuikChange (Stratagene) manual; the point mutation changing Glu402 to Ala in catalytic center of human MMP-9 G100L mutant was inserted by PCR using the following pair of primers: TGGCGGCGCATGCGTTCGGCCACGC and GCGTGGCCGAACGCATGCGCCGCCA. Next E402A was cloned to pFastBac1 vector and expression and purification of protein was performed exactly as described above. Lack of enzymatic activity was checked in enzymatic test with EnzCheck gelatinase/collagenase assay kit (Invitrogen; E-12055) according to the manufacturer's instructions."
Gene products: Mmp9

Annotated activities:
1. activity of Mmp9 [PMID 19420267]
   part of: regulation of postsynaptic neurotransmitter receptor diffusion trapping (occurs in glutamatergic synapse (part of hippocampal formation)) [PMID 19420267]